Urea
Ovis aries, Comparative Toxicogenomics Database, MeSH D014508

Interactions in context:
- Urea affects the folding of [SPTA1 protein binds to SPTB protein] (PMID 15711878)
- Urea inhibits the reaction [prodan binds to [SPTA1 protein binds to SPTB protein]] (PMID 15711878)
